MAP3K-MAP2K-MAPK signaling pathway
Protein kinases in neurodegenerative diseases: current understandings and implications for drug discovery. Xiaolei Wu, et al. Signal Transduct Target Ther. 2025;10(NA). PMC12056177, F6

MAP3K-MAP2K-MAPK signaling pathway. In a typical MAPK cascade, MAP3K activates MAP2K (also known as MKK, MEK) by phosphorylating two conserved Ser/Thr residues in the activation loop, and the MAP2Ks directly phosphorylate MAPKs. The activation of MAPK cascades is initiated by various extracellular stimuli, including growth factors, G-protein-coupled receptor (GPCR) signaling, stress, and cytokines. Activated Ras recruits and activates Raf, which phosphorylates and activates downstream MEK1/2. MEK1/2 then phosphorylates ERK1/2, which translocates to the nucleus and regulates gene transcription. Stress signals (e.g., reactive oxygen species or osmotic stress) and cytokines activate distinct MAPKKKs, leading to the phosphorylation of different MAPKKs. MKK4/7 phosphorylates and activates JNK/p38 MAPK, while MKK3/6 phosphorylates p38 MAPK. The hierarchical organization of the MAPK pathways ensures signal specificity, playing a critical role in cell apoptosis, cell survival, and other cellular events. This figure was created with BioRender.com

Text mining of the figure suggests these Homo sapiens genes: GRB2, MAP3K4, MAP3K11
